beta-lactamase class D OXA-29
KEGG ortholog K22352
Symbol: blaOXA-29
EC: 3.5.2.6

Pathways
beta-Lactam resistance (map01501)

Functional classification
KEGG Orthology (KO) > Brite Hierarchies > Protein families: signaling and cellular processes > Antimicrobial resistance genes
Enzymes > 3. Hydrolases > 3.5  Acting on carbon-nitrogen bonds, other than peptide bonds > 3.5.2  In cyclic amides > 3.5.2.6  beta-lactamase
Antimicrobial resistance genes > Gene variants > beta-Lactamase genes > Class D [MT]
Antimicrobial resistance: KEGG signatures [br01600.html] > Signature KOs for antimicrobial resistance

Cross-references
COG: COG2602
GO: 0008800 0008658

References
Franceschini N et al. Characterization of OXA-29 from Legionella (Fluoribacter) gormanii: molecular class D beta-lactamase with unusual properties. Antimicrob Agents Chemother 45:3509-16 (2001) doi:10.1128/AAC.45.12.3509-3516.2001
